# (Gal)1 (GlcNAc)5
KEGG glycan G06267

## Properties
* Mass: 1196.1
* Composition: (Gal)1 (GlcNAc)5

## Cross-references
* CCSD
* GlyTouCan: G78508JX
* JCGGDB: JCGG-STR012318
